# Targets of SLX5

Organism: Saccharomyces cerevisiae S288C
Source: Saccharomyces Genome Database

Repressed targets (1):
- CSE4 (YKL049C), centromeric DNA-binding histone H3-like protein CSE4: Western blot; co-immunoprecipitation

Targets with no stated sign (1):
- YRA1 (YDR381W), RNA-binding protein YRA1: Western blot

Regulator gene: YDL013W, SUMO-targeted ubiquitin ligase complex subunit SLX5
